Pathway figure: Overexpression of CLU alleviates ferroptosis after spinal cord injury by regulating lipid metabolism and antioxidant pathways
Paper: Clusterin Inhibits Neuronal Ferroptosis via the PI3K-AKT-mTOR-SREBP1 Axis to Promote Functional Recovery after Spinal Cord Injury. Senyu Yao, et al. Int J Biol Sci. 2026;22(4). PMC12905574, F8
Automatic matches of the figure's words to Homo sapiens gene names (unchecked): CLU, TF, SLC7A11, GPX4, ACSL4
Automatic matches of the figure's words to Mus musculus gene names (unchecked): Clu, Slc7a11, Gpx4, Acsl4, Scd1

Caption: Schematic illustration of overexpression of CLU alleviates ferroptosis after spinal cord injury by regulating lipid metabolism and antioxidant pathways. Spinal cord injury (SCI) mice were injected with AAV-CLU at the T9/T10 spinal cord segment to induce CLU overexpression. In the absence of CLU (left panel), SCI promotes ferroptosis through decreased SLC7A11-mediated cystine uptake, reduced GSH levels, impaired GPX4 activity, increased ACSL4-driven lipid peroxidation, and iron-dependent Fenton reaction. In contrast, CLU overexpression (right panel) activates the PI3K/AKT/mTORC1 pathway, upregulates SLC7A11 and GPX4, reduces ACSL4 activity, and enhances SCD1-mediated MUFA synthesis, collectively inhibiting lipid peroxidation and ferroptosis, thereby protecting neurons after SCI
